Organism: Homo sapiens
Source: iPTMnet

Substrates (phosphorylation sites) (6):
- ARHGEF7 (Rho guanine nucleotide exchange factor 7): S694 (UniProt); PMID 18184567
- ATF1 (activating transcription factor 1): S63 (UniProt); PMID 18794154
- CDKN1B (cyclin dependent kinase inhibitor 1B): T157 (UniProt); T198 (UniProt); PMID 12244301, 12042314
- CREB1 (cAMP responsive element binding protein 1): S119 (UniProt); PMID 15733869
- EIF4G3 (eukaryotic translation initiation factor 4 gamma 3): S1156 (UniProt); PMID 14507913
- HDAC5 (histone deacetylase 5): S259 (UniProt); S498 (UniProt); PMID 11114197

Enzyme: CaMK1 (calcium/calmodulin dependent protein kinase I)
